ternatin C5 biosynthesis (MetaCyc pathway; reactions matched in BKMS-react)

- no enzyme assigned; delphinidin 3,5-di-O-glucoside 3'-O-glucosyltransferase (EC 2.4.1.238); delphinidin 3',5'-O-glucosyltransferase (EC 2.4.1.249): UDP-glucose + delphinidin 3-O-(6''-O-malonyl)-beta-D-glucoside = UDP + delphinidin 3-O-(6''-O-malonyl)-beta-D-glucoside-3'-O-beta-D-glucoside
   note: Ternatins are a group of polyacetylated delphinidin glucosides that confer blue color to the petals of butterfly pea (|FRAME: TAX-43366|). This enzyme catalyses two reactions in the biosynthesis of |FRAME: CPD-7864|: the conversion of |FRAME: CPD-7862| to |FRAME: CPD-7870|d, followed by the conversion of the later to |FRAME: CPD-7864|, by transferring two glucosyl groups in a stepwise manner |CITS: [17668234]|.; natural substrates
   ids: KEGG R07913; MetaCyc RXN-8208; BRENDA BR49033
- no enzyme assigned; delphinidin 3',5'-O-glucosyltransferase (EC 2.4.1.249): UDP-glucose + delphinidin 3-O-(6''-O-malonyl)-beta-D-glucoside-3'-O-beta-D-glucoside = UDP + delphinidin 3-O-(6''-O-malonyl)-beta-D-glucoside-3',5'-di-O-beta-D-glucoside
   note: Ternatins are a group of polyacetylated delphinidin glucosides that confer blue color to the petals of butterfly pea (|FRAME: TAX-43366|). This enzyme catalyses two reactions in the biosynthesis of |FRAME: CPD-7864|: the conversion of |FRAME: CPD-7862| to |FRAME: CPD-7870|d, followed by the conversion of the later to |FRAME: CPD-7864|, by transferring two glucosyl groups in a stepwise manner |CITS: [17668234]|.; natural substrates
   ids: KEGG R07914; MetaCyc RXN-8209; BRENDA BR49034
- anthocyanin 6''-O-malonyltransferase (EC 2.3.1.171): malonyl-CoA + delphinidin 3-O-beta-D-glucoside = CoA + delphinidin 3-O-(6-malonyl-beta-D-glucoside)
   note: natural substrates
   ids: KEGG R07938; MetaCyc RXN-8206; BRENDA BS371031
Gene names in square brackets are Swiss-Prot proteins with that EC number.